Pathway: peptidoglycan biosynthesis
Organism: Koribacter versatilis (strain Ellin345)

Class: Cell wall biogenesis

Member: Phospho-N-acetylmuramoyl-pentapeptide-transferase, gene mraY (Acid345_3632), UniProt Q1IKG7, EC 2.7.8.13
  UDP-N-acetyl-alpha-D-muramoyl-L-alanyl-gamma-D-glutamyl-meso-2,6-diaminopimeloyl-D-alanyl-D-alanine + di-trans,octa-cis-undecaprenyl phosphate = di-trans,octa-cis-undecaprenyl diphospho-N-acetyl-alpha-D-muramoyl-L-alanyl-D-glutamyl-meso-2,6-diaminopimeloyl-D-alanyl-D-alanine + UMP [RHEA:28386]
  Cofactors: Mg(2+)
  Location: Cell inner membrane; Multi-pass membrane protein
  Evidence for the pathway: by sequence model
Member: UDP-N-acetylglucosamine 1-carboxyvinyltransferase, gene murA (Acid345_2108), UniProt Q1IPU1, EC 2.5.1.7
  phosphoenolpyruvate + UDP-N-acetyl-alpha-D-glucosamine = UDP-N-acetyl-3-O-(1-carboxyvinyl)-alpha-D-glucosamine + phosphate [RHEA:18681]
  Location: Cytoplasm
  Evidence for the pathway: by sequence model
Member: UDP-N-acetylmuramate--L-alanine ligase, gene murC (Acid345_3628), UniProt Q1IKH1, EC 6.3.2.8
  UDP-N-acetyl-alpha-D-muramate + L-alanine + ATP = UDP-N-acetyl-alpha-D-muramoyl-L-alanine + ADP + phosphate + H(+) [RHEA:23372]
  Location: Cytoplasm
  Function: Cell wall formation.
  Evidence for the pathway: by sequence model
Member: UDP-N-acetylmuramoylalanine--D-glutamate ligase, gene murD (Acid345_3631), UniProt Q1IKG8, EC 6.3.2.9
  UDP-N-acetyl-alpha-D-muramoyl-L-alanine + D-glutamate + ATP = UDP-N-acetyl-alpha-D-muramoyl-L-alanyl-D-glutamate + ADP + phosphate + H(+) [RHEA:16429]
  Location: Cytoplasm
  Evidence for the pathway: by sequence model
Member: UDP-N-acetylglucosamine--N-acetylmuramyl-(pentapeptide) pyrophosphoryl-undecaprenol N-acetylglucosamine transferase, gene murG (Acid345_3629), UniProt Q1IKH0, EC 2.4.1.227
  di-trans,octa-cis-undecaprenyl diphospho-N-acetyl-alpha-D-muramoyl-L-alanyl-D-glutamyl-meso-2,6-diaminopimeloyl-D-alanyl-D-alanine + UDP-N-acetyl-alpha-D-glucosamine = di-trans,octa-cis-undecaprenyl diphospho-[N-acetyl-alpha-D-glucosaminyl-(1->4)]-N-acetyl-alpha-D-muramoyl-L-alanyl-D-glutamyl-meso-2,6-diaminopimeloyl-D-alanyl-D-alanine + UDP + H(+) [RHEA:31227]
  Location: Cell inner membrane; Peripheral membrane protein; Cytoplasmic side
  Evidence for the pathway: by sequence model
Member: Glutamate racemase, gene murI (Acid345_2509), UniProt Q1INP0, EC 5.1.1.3
  L-glutamate = D-glutamate [RHEA:12813]
  Function: Provides the (R)-glutamate required for cell wall biosynthesis.
  Evidence for the pathway: by sequence model
